Compound: 5-Hydroxy-alpha-gurjunene
KEGG compound C21710

Properties
- Formula: C15H26O
- Exact mass: 222.1984
- Mol weight: 222.37

Reactions
- trans,trans-Farnesyl diphosphate + H2O <=> 5-Hydroxy-alpha-gurjunene + Diphosphate (R11849, EC 4.2.3.184)

Cross-references
- PubChem: 350078287
